geranyl-CoA carboxylase, alpha-subunit (biotin-containing) gamma-carboxygeranyl-CoA hydratase (atuF, PA2891)

Organism: Pseudomonas aeruginosa PAO1
Location: Cytoplasmic
General function: metabolic process, terpene catabolic process
Specific function: catalytic activity, ATP binding, ligase activity, biotin carboxylase activity, metal ion binding, geranoyl-CoA carboxylase activity

Reactions:
cis-geranyl CoA + CO 2 => gamma-carboxygeranyl Coenzyme A
cis-geranyl CoA + CO2 => gamma-carboxygeranyl Coenzyme A

Gene Ontology:
Function: catalytic activity; ATP binding; ligase activity; biotin carboxylase activity; metal ion binding; geranoyl-CoA carboxylase activity
Process: metabolic process; terpene catabolic process